KLK3: innate immunity interactions
Curated in InnateDB. Organism: Homo sapiens.

AR interacts with KLK3 (physical association; KLK3 dna). DNase I footprinting, PMID 10464314; unspecified method, PMID 12782640; unspecified method, PMID 10464314; unspecified method, PMID 8636136; chromatin immunoprecipitation assay, epithelial cell, prostate cancer cell line, PMID 17707232; chromatin immunoprecipitation assay, epithelial cell, prostate cancer cell line, PMID 25682698; chromatin immunoprecipitation assay, epithelial cell, breast adenocarcinoma cell line, PMID 25693204; chromatin immunoprecipitation assay, epithelial cell, prostate cancer cell line, PMID 25728837
CTNNB1 physically interacts with KLK3 (physical interaction; KLK3 dna). chromatin immunoprecipitation assays, epithelial cell, prostate cancer cell line, PMID 14638683; cross-linking study, PMID 15829968
FOXA1 interacts with KLK3 (physical association; KLK3 dna). chromatin immunoprecipitation assay, epithelial cell, prostate cancer cell line, PMID 25127374
GRIP1 physically interacts with KLK3 (physical interaction; KLK3 dna). chromatin immunoprecipitation assays, epithelial cell, prostate cancer cell line, PMID 14638683
KAT2B interacts with KLK3 (physical association; KLK3 dna). chromatin immunoprecipitation assay, epithelial cell, prostate cancer cell line, PMID 17707232
KLK3 interacts with HIST1H1B (physical association; KLK3 dna). chromatin immunoprecipitation assay, epithelial cell, prostate cancer cell line, PMID 17707232
KLK3 interacts with HIST2H2AC (physical association; KLK3 dna). chromatin immunoprecipitation assay, epithelial cell, prostate cancer cell line, PMID 17707232
KLK3 interacts with HIST3H3 (physical association; KLK3 dna). chromatin immunoprecipitation assay, epithelial cell, prostate cancer cell line, PMID 17707232
KLK3 interacts with MYSM1 (physical association; KLK3 dna). chromatin immunoprecipitation assay, epithelial cell, prostate cancer cell line, PMID 17707232
KLK3 physically interacts with AR (physical interaction; KLK3 dna). chromatin immunoprecipitation assays, epithelial cell, prostate cancer cell line, PMID 14638683; chromatin immunoprecipitation assays, epithelial cell, prostate cancer cell line, PMID 17011549; cross-linking study, PMID 15542435; cross-linking study, PMID 16137620
REL interacts with KLK3 (transcriptional regulation; KLK3 dna). chromatin immunoprecipitation assays, epithelial cell, prostate cancer cell line, PMID 17011549